MIBiG BGC0002546: cytoglobosin X

Organism: Chaetomium globosum (NCBI taxon 38033)
Biosynthetic class: NRPS, Type I; PKS
Locus: MN367318.1, positions 1-37704
Annotation: completeness unknown, quality questionable.

Compounds
cytoglobosin X: SMILES CC1=C(C)[C@@H](O)[C@@H]2/C=C/C[C@H](C)/C=C(\C)[C@H](O)[C@H](O)CC[C@H](O)[C@]23C(=O)N[C@@H](CC2=C[NH]C4=CC=CC=C24)C13; database ids npatlas:NPA032942

Genes, in cluster order
pn3-12 (QHD43140.1; 581 aa, + strand): GAL4-like Zn2Cys6 binuclear cluster DNA-binding domain protein
PN-13 (QHD43130.1; 4036 aa, - strand): NRPS/PKS hybrid protein. predicted role: biosynthetic; domain order PKS_KS(Iterative-KS) - PKS_AT - PKS_DH - cMT - PKS_KR - PKS_PP - Condensation_LCL - AMP-binding - PP-binding - TD
PN-14 (QHD43131.1; 371 aa, - strand): enoyl reductase. predicted role: biosynthetic, additional; domain order PKS_ER
pn3-15 (QHD43132.1; 424 aa, + strand): hypothetical protein
PN-16 (QHD43133.1; 622 aa, - strand): FAD-linked oxidoreductase. predicted role: biosynthetic, additional
pn3-17 (QHD43134.1; 515 aa, - strand): P450 monooxygenase. predicted role: biosynthetic, additional; domains p450
pn3-18 (QHD43135.1; 598 aa, - strand): carboxylic ester hydrolase
pn3-19 (QHD43136.1; 477 aa, - strand): P450 oxygenase. predicted role: biosynthetic, additional; domains p450
pn3-20 (QHD43137.1; 185 aa, + strand): hypothetical protein
pn3-21 (QHD43138.1; 353 aa, - strand): short-chain dehydrogenase. predicted role: biosynthetic, additional
pn3-22 (QHD43139.1; 440 aa, + strand): hydrolase. predicted role: biosynthetic, additional; domains Abhydrolase_6

References: PMID 31897521